Organism: Homo sapiens
Source: DisGeNet, disease

Members (19):
CCL11, CCL8, CCR3, CXCL1, HRH1, HSPA5, IL15, IL4, IL6, PTPN6, SERPINE1, SLC30A4, SLC39A1, SLC39A14, SLC39A4, TLR4, TNF, TSLP, UPP1

Category: Respiratory Hypersensitivity